2'-aminobiphenyl-2,3-diol 1,2-dioxygenase, large subunit
KEGG ortholog K15755
Symbol: carBb
EC: 1.13.11.-

[Reactions catalysed]
2'-Aminobiphenyl-2,3-diol + Oxygen <=> 2-Hydroxy-6-oxo-(2'-aminophenyl)-hexa-2,4-dienoate (R05415)

[Pathways]
Dioxin degradation (map00621)
Metabolic pathways (map01100)
Microbial metabolism in diverse environments (map01120)
Degradation of aromatic compounds (map01220)

[Modules]
Carbazole degradation, carbazole => 2-oxopent-4-enoate + anthranilate (M00544)

[Functional classification]
Dioxygenases [br01602.html] > Dioxygenases in aromatic ring cleavage

[Cross-references]
GO: 0018561

[References]
Sato SI et al. Cloning of genes involved in carbazole degradation of Pseudomonas sp. strain CA10: nucleotide sequences of genes and characterization of meta-cleavage enzymes and hydrolase. J Bacteriol 179:4841-9 (1997) PMID:9244273
Sato SI et al. Identification and characterization of genes encoding carbazole 1,9a-dioxygenase in Pseudomonas sp. strain CA10. J Bacteriol 179:4850-8 (1997) PMID:9244274
